Reaction: Triacylglycerol (homo sapiens) [side 1] = Triacylglycerol (homo sapiens) [side 2]
Mass and charge balanced. Transport between compartments.
Compounds:
- Triacylglycerol (homo sapiens) (MNXM9170; biggM:tag_hs), C6H5O6*3, charge 0, SMILES [*]C(=O)OCC(COC([*])=O)OC([*])=O

The same reaction in each source database:
- BiGG: Triacylglycerol (homo sapiens) [model boundary] = Triacylglycerol (homo sapiens) [extracellular]
- BiGG: Triacylglycerol (homo sapiens) [model boundary] = Triacylglycerol (homo sapiens) [cytosol]
- BiGG: Triacylglycerol (homo sapiens) [cytosol] = Triacylglycerol (homo sapiens) [extracellular]

Names: Triacylglycerol (homo sapiens) exchange; Sink tag hs; Triacylglycerol Transport

Source identifiers: BiGG EX_tag_hs_e, BiGG SK_tag_hs_c, BiGG TAGt
MetaNetX MNXR104712
